NAD(+) biosynthesis in Hyperthermus butylicus (strain DSM 5456 / JCM 9403 / PLM1-5)

Class: Cofactor biosynthesis

Sub-pathway: NAD(+) from deamido-NAD(+) (ammonia route)
Step 1 of 1: NH(3)-dependent NAD(+) synthetase, gene nadE (Hbut_0932), UniProt A2BLB9, EC 6.3.1.5
  deamido-NAD(+) + NH4(+) + ATP = AMP + diphosphate + NAD(+) + H(+) [RHEA:21188]
  Function: Catalyzes the ATP-dependent amidation of deamido-NAD to form NAD. Uses ammonia as a nitrogen source.
  Evidence for the pathway: by sequence model
